ergosterol biosynthesis I (MetaCyc pathway)

7 reactions in ModelSEED biochemistry, ordered through shared intermediates.

1. S-Adenosyl-homocysteine + H+ + Fecosterol => S-Adenosyl-L-methionine + Zymosterol
  S-Adenosyl-L-methionine:zymosterol C-methyltransferase, rxn03063; EC 2.1.1.41
2. Fecosterol <=> Episterol
  R07497, rxn07328; dG'0 1.6 +/- 2.1 kcal/mol (dGPredictor)
3. NADPH + O2 + H+ + Episterol => 2 H2O + NADP + 5,7,24(28)-Ergostatrienol
  RXN3O-218.c, rxn12918
4. NADPH + O2 + H+ + 5,7,24(28)-Ergostatrienol => 2 H2O + NADP + 5,7,22,24(28)-Ergostatetraenol
  RXN3O-227.c, rxn12919
5. NADPH + H+ + 5,7,22,24(28)-Ergostatetraenol => NADP + Ergosterol
  ergosterol:NADP+ Delta24(24(1))-oxidoreductase, rxn03913; EC 1.3.1.71; dG'0 -15.4 +/- 0.4 kcal/mol (eQuilibrator)
6. O2 + 5-Dehydroepisterol + Reduced flavin <=> 2 H2O + H+ + 5,7,22,24(28)-Ergostatetraenol + Flavin
  unnamed reaction, rxn43828
7. O2 + 2 H+ + Episterol + 2 FERROCYTOCHROME-B5 <=> 2 H2O + 5-Dehydroepisterol + 2 FERRICYTOCHROME-B5
  unnamed reaction, rxn44536

Classes: Ergosterol Biosynthesis; Sterol Biosynthesis; Fatty Acid and Lipid Biosynthesis

Contained in: superpathway of ergosterol biosynthesis I